A KEGG ortholog group

Functional classification:
KEGG Orthology (KO) > Brite Hierarchies > Protein families: genetic information processing > Spliceosome
Spliceosome > Complex B > U4/U6.U5 tri-snRNP components > U4/U6.U5 tri-snRNP related factors
Spliceosome > Complex C > U4/U6.U5 tri-snRNP components > U4/U6.U5 tri-SnRNP related factors

This ortholog is pre-mRNA-splicing factor CWC22.
KEGG ortholog K13100
Symbol: CWC22

Genes in model organisms:
Homo sapiens (human): CWC22
Mus musculus (house mouse): Cwc22
Drosophila melanogaster (fruit fly): ncm
Caenorhabditis elegans (nematode): let-858
Saccharomyces cerevisiae (budding yeast): CWC22
Arabidopsis thaliana (thale cress): AT1G80930
Rattus norvegicus (rat): 134479415, 134479416, 134479417, 134479418, 134479419, Cwc22
Danio rerio (zebrafish): cwc22
Schizosaccharomyces pombe (fission yeast): cwf22
Oryza sativa japonica (Japanese rice): 136351174, 4351904

References:
Kelly WG et al. Distinct requirements for somatic and germline expression of a generally expressed Caernorhabditis elegans gene. Genetics 146:227-38 (1997) PMID:9136012
Alexandrov A et al. Human spliceosomal protein CWC22 plays a role in coupling splicing to exon junction complex deposition and nonsense-mediated decay. Proc Natl Acad Sci U S A 109:21313-8 (2012) doi:10.1073/pnas.1219725110
